MNXR199193: reaction in the MetaNetX namespace

Reaction: Echinocystic acid (MNXM51792) = quillate (MNXM95686)
Not balanced or not checked.
Compounds:
- Echinocystic acid (MNXM51792; chebi:4747), C30H48O4, charge 0, SMILES CC1(C)CC[C@]2(C(=O)O)[C@H](O)C[C@]3(C)C(=CC[C@@H]4[C@@]5(C)CC[C@H](O)C(C)(C)[C@@H]5CC[C@]43C)[C@@H]2C1
- quillate (MNXM95686; chebi:167136), C30H45O5, charge -1, SMILES CC1(C)CC[C@]2(C(=O)[O-])[C@H](O)C[C@]3(C)C(=CC[C@@H]4[C@@]5(C)CC[C@H](O)[C@@](C)(C=O)[C@@H]5CC[C@]43C)[C@@H]2C1

The same reaction in each source database:
- KEGG R13150: Echinocystic acid <=> Quillaic acid
